QSOX1 (Homo sapiens): relations recorded in HumanCyc
The pairs below are inferred automatically from reactions and complexes. Any citations are for those, not for the pair itself.

QSOX1 catalyses a step that precedes the step catalysed by CAT [PMID 10666617, 12872997]; EPX; GPX1 [PMID 5549561, 8204670]; GPX2 [PMID 8428933]; GPX3 [PMID 3619451, 3668526]; GPX5; GPX6; GPX7 [PMID 22157330]; GPX8; LPO; PRDX1; PRDX2; PXDN; PXDNL; TPO.
QSOX1 controls consumption of R'C(R)SH.
QSOX1 controls production of R'C(R)S-S(R)CR'; hydrogen peroxide.